GJA1 (Homo sapiens): relations recorded in Comparative Toxicogenomics Database
Pathway Commons computed the links between genes from records about chemicals. Many just mean that two genes share a chemical or a treatment in the cited papers.

GJA1 catalyses a step that follows the step catalysed by ABL1 [PMID 17687502, 33070465]; ACSL5 [PMID 17687502, 32347412]; BIRC5 [PMID 17687502, 32497533]; CPT2 [PMID 17687502]; CSF2 [PMID 17687502, 32347412]; F2 [PMID 15342215, 17687502]; FAM66C [PMID 17687502, 34418280]; FASN [PMID 17687502, 26670611]; INS [PMID 17687502, 26739624]; KCND2 [PMID 17687502, 34418280]; KHK [PMID 17687502, 19158351]; MFN2 [PMID 17687502, 24898700]; MIR23B [PMID 17687502, 34418280]; MT-CO3 [PMID 17428446, 17687502]; MYH7 [PMID 17687502, 29741611]; PARP1 [PMID 17687502, 21767558]; PPARG [PMID 17687502, 26670611]; SLC25A14 [PMID 17687502, 20600837]; SLC2A4 [PMID 17687502, 34904774]; SLC46A1 [PMID 17687502, 21879757]; SNCA [PMID 17687502, 24989254]; TGFB1 [PMID 17687502, 35366062]; TNF [PMID 17687502, 24898700]; TP53 [PMID 17687502, 21042727, 33070465]; UCP1 [PMID 17687502, 26670611].
GJA1 catalyses a step that follows the step catalysed by VDAC1 [PMID 17687502, 22858589].
GJA1 changes the state of CASP3 [PMID 34785303].
GJA1 controls expression of BAX [PMID 34785303]; BCL2 [PMID 34785303]; CCNB1 [PMID 28176351]; CCND1 [PMID 28176351]; CDH1 [PMID 37356649]; CDK2 [PMID 34896440]; CDKN1A [PMID 28176351]; CDKN1B [PMID 28176351]; GPX4 [PMID 34785303]; PCNA [PMID 34896440]; SLC7A11 [PMID 34785303].
GJA1 has its expression controlled by FGF2 [PMID 37664457]; MAP2K3 [PMID 29180066]; MAP2K6 [PMID 29180066].
GJA1 is affected by 17alpha-ethynylestradiol [PMID 10633228]; 17beta-estradiol [PMID 15849065, 19167446, 19484750, 19619570, 20106945, 23144751 and 1 more]; 2,2',4,4',5,5'-hexabromobiphenyl [PMID 8820588]; 2,2',4,4',5,5'-hexachlorobiphenyl [PMID 8820588]; 2,3,7,8-tetrachlorodibenzodioxine [PMID 19121332, 19619570, 32109520, 33387578]; 5-aza-2'-deoxycytidine [PMID 17306607]; 5-azacytidine [PMID 20823114]; 8-Br-cAMP [PMID 22079614]; Arsenic [PMID 35994080]; Arsenic Trioxide [PMID 15070760, 15761015, 17559834]; DDT [PMID 8820588, 15082077]; Didecyldimethylammonium [PMID 32763356]; FR900359 [PMID 37730182]; Glucose [PMID 20578705]; Heptachlor epoxide [PMID 8738476]; LY294002 [PMID 34896440]; N-benzyloxycarbonyl-L-leucyl-L-leucyl-L-leucinal [PMID 29180066]; Norfluoxetine [PMID 29679653]; Resveratrol [PMID 20578705, 23452621, 23557933]; S-(1,2-dichlorovinyl)-L-cysteine [PMID 33725128, 35811015]; SB 203580 [PMID 29180066]; Silver [PMID 28959546]; acetylleucyl-leucyl-norleucinal [PMID 17559834]; afimoxifene [PMID 29180066]; aflatoxin B1 [PMID 20106945, 27153756, 30157460].
GJA1 is affected by all-trans-retinoic acid [PMID 16959971, 23724009, 33167477]; anastrozole [PMID 29180066]; antimycin A [PMID 33512557]; arsenite(3-) [PMID 23974009]; azoxystrobin [PMID 33512557]; bafilomycin A1 [PMID 35750204]; benzo[a]pyrene [PMID 20713471, 21569818, 22228805, 22316170, 26358852, 27901495 and 3 more]; bis(2-ethylhexyl) phthalate [PMID 31163220]; bisphenol A [PMID 15082077, 22045264, 25181051, 28087314, 31601247, 31629898 and 3 more]; cadmium atom [PMID 21120746, 26165643, 28176351]; carvedilol [PMID 16448880, 18971572, 19478468]; chloropicrin [PMID 26352163]; cisplatin [PMID 34785303]; cobalt dichloride [PMID 19320972, 19376846]; colforsin daropate hydrochloride [PMID 37385477]; curcumin [PMID 23452621]; cylindrospermopsin [PMID 30500929]; dibenzo[a,l]pyrene [PMID 31255691]; dibutyl phthalate [PMID 37356649]; dieldrin [PMID 8820588, 15082077]; dimethylarsinous acid [PMID 16507463]; dioxygen [PMID 12958040, 18665255, 23270704, 23452621]; dorsomorphin [PMID 37356649]; doxorubicin [PMID 16243910, 25896364, 29803840]; endosulfan [PMID 11767051, 28108160, 29391264].
GJA1 is affected by flutamide [PMID 28176351]; folic acid [PMID 17320366]; fucoxanthin [PMID 19737546]; fulvestrant [PMID 29180066]; genistein [PMID 23452621]; griseofulvin [PMID 23329179]; heptachlor [PMID 8738476]; hydrogen peroxide [PMID 15761015, 27154496]; irinotecan [PMID 18927307]; letrozole [PMID 29180066]; leupeptin [PMID 17559834]; lipopolysaccharide [PMID 35811015]; medroxyprogesterone acetate [PMID 20843944]; mercury dichloride [PMID 18409822]; methylarsonous acid [PMID 16507463]; mifepristone [PMID 17584828]; mono(2-ethylhexyl) phthalate [PMID 22321834, 31059758]; nickel sulfate [PMID 22714537]; ochratoxin A [PMID 11711124]; paracetamol [PMID 26690555, 33387578]; perfluorooctanoic acid [PMID 23948355, 25743374, 32971237]; phenol red [PMID 31629898]; phorbol 13-acetate 12-myristate [PMID 7586169, 7586191, 8020150, 8068183, 9797139, 10633228 and 5 more]; picoxystrobin [PMID 33512557]; polychlorobiphenyl [PMID 21334430].
GJA1 is affected by progesterone [PMID 21558462]; reactive oxygen species [PMID 15761015]; sirolimus [PMID 35750204]; sodium arsenate [PMID 12727804, 30953684]; sodium arsenite [PMID 12727804, 16507463, 19615344, 22714537, 29361514, 34032870 and 2 more]; sodium dodecyl sulfate [PMID 31734321]; tamoxifen [PMID 14699072, 17555576]; telmisartan [PMID 37356649]; tert-butyl hydroperoxide [PMID 15336504, 18235030]; toxaphene [PMID 8820588]; trichloroethene [PMID 34896440]; triclosan [PMID 29596926, 30510588]; valproic acid [PMID 20546886, 21427059, 29154799, 37385477].
GJA1 is in a complex with ESRRG; NEDD4; SNAI1.